MNXR196643: 5-methylhex-4-enoyl-CoA dehydrogenase

Reaction: (2E)-5-Methylhexa-2,4-dienoyl-CoA (MNXM1371910) + a reduced two electron carrier (MNXM36) = 5-Methylhex-4-enoyl-CoA (MNXM738155) + Acceptor (MNXM8975)
Not balanced or not checked.
Compounds:
- (2E)-5-Methylhexa-2,4-dienoyl-CoA (MNXM1371910; keggC:C16468), C28H44N7O17P3S, charge 0, SMILES CC(C)=C/C=C/C(=O)SCCNC(=O)CCNC(=O)[C@H](O)C(C)(C)COP(=O)(O)OP(=O)(O)OC[C@H]1O[C@@H](N2C=NC3=C2N=CN=C3N)[C@H](O)[C@@H]1OP(=O)(O)O
- a reduced two electron carrier (MNXM36; metacycM:Donor-H2), H4*, charge 0, SMILES [H][*]([H])([H])[H]
- 5-Methylhex-4-enoyl-CoA (MNXM738155; keggC:C16470), C28H46N7O17P3S, charge 0, SMILES CC(C)=CCCC(=O)SCCNC(=O)CCNC(=O)[C@H](O)C(C)(C)COP(=O)(O)OP(=O)(O)OC[C@H]1O[C@@H](N2C=NC3=C2N=CN=C3N)[C@H](O)[C@@H]1OP(=O)(O)O
- Acceptor (MNXM8975; keggC:C00028)
EC numbers: 1.3.99

The same reaction in each source database:
- MetaCyc RXN-11918 (5-methylhex-4-enoyl-CoA dehydrogenase): 5-methylhex-4-enoyl-CoA + an oxidized electron carrier => (2E)-5-methylhexa-2,4-dienoyl-CoA + a reduced two electron carrier
